RAVER1 (Homo sapiens): relations recorded in PhosphoSitePlus

RAVER1 has its phosphorylation controlled by CHEK1 [PMID 21851590, 23749302].